MNXR205575: reaction in the MetaNetX namespace

Reaction: NADH + diphosphate + propanoyl-CoA + gamma-CEHC + AMP + H2O2 = ATP + CoA + O2 + (2R)-5-[(2R)-6-hydroxy-2,7,8-trimethyl-3,4-dihydro-2H-chromen-2-yl]-2-methylpentanoic acid + NAD(+)
Not balanced or not checked.

The same reaction in each source database:
- VMH HMR_6453: Water + O2 + h + Nicotinamide adenine dinucleotide + Coenzyme A + ATP + 5-Carboxy-gamma-chromanol => Nicotinamide adenine dinucleotide - reduced + Propanoyl-CoA + AMP + Diphosphate + Hydrogen peroxide + gama-carboxyethyl-hydroxychroman + hydroxide ion
